Ortholog: Mimiviridae putative ATP-dependent RNA helicase
KEGG ortholog K26908

## Functional classification
KEGG Orthology (KO) > Not Included in Pathway or Brite > Unclassified: genetic information processing > Viral proteins
